RHEA:77315: N(omega),N('omega)-dimethyl-L-arginine + glyoxylate = 5-(3,3'-dimethylguanidino)-2-oxopentanoate + glycine

Left side:
- N(omega),N('omega)-dimethyl-L-arginine [Nω,N'ω-dimethyl-L-argininium(1+)]: CHEBI:197308; formula C8H19N4O2, charge 1; SMILES CN/C(NCCC[C@H]([NH3+])C(=O)[O-])=[NH+]\C
- glyoxylate: CHEBI:36655; formula C2HO3, charge -1; SMILES O=CC(=O)[O-]
Right side:
- 5-(3,3'-dimethylguanidino)-2-oxopentanoate: CHEBI:197310; formula C8H15N3O3, charge 0; SMILES CN/C(NCCCC(=O)C(=O)[O-])=[NH+]/C
- glycine [glycine zwitterion]: CHEBI:57305; formula C2H5NO2, charge 0; SMILES [NH3+]CC(=O)[O-]
Reaction SMILES (left to right): CN/C(NCCC[C@H]([NH3+])C(=O)[O-])=[NH+]\C.[H]C(=O)C(=O)[O-]>>CN/C(NCCCC(=O)C(=O)[O-])=[NH+]/C.[NH3+]CC(=O)[O-]
Status: approved, chemically balanced.

Enzymes curated in Swiss-Prot (5 proteins, 5 organisms):
- Rattus norvegicus (Rat): Agxt2, Alanine--glyoxylate aminotransferase 2, mitochondrial (Q64565; experimental; PMID:2123486)
- Bos taurus (Bovine): AGXT2, Alanine--glyoxylate aminotransferase 2, mitochondrial (Q17QF0; by similarity)
- Homo sapiens (Human): AGXT2, Alanine--glyoxylate aminotransferase 2, mitochondrial (Q9BYV1; by similarity)
- Mus musculus (Mouse): Agxt2, Alanine--glyoxylate aminotransferase 2, mitochondrial (Q3UEG6; by similarity)
- Pongo abelii (Sumatran orangutan) (Pongo pygmaeus abelii): AGXT2, Alanine--glyoxylate aminotransferase 2, mitochondrial (Q5RFA3; by similarity)

Literature: PMID:2123486
